A KEGG ortholog group

Functional classification:
KEGG Orthology (KO) > Brite Hierarchies > Protein families: genetic information processing > Transcription factors
Transcription factors > Eukaryotic type > Zinc finger > Cys6 metabolic regulators in fungi

The ortholog described above: arginine metabolism regulation protein II
KEGG ortholog K09246
Symbol: ARG81, ARGR2

Genes in model organisms:
Saccharomyces cerevisiae (budding yeast): ARG81

References:
De Rijcke M et al. Characterization of the DNA target site for the yeast ARGR regulatory complex, a sequence able to mediate repression or induction by arginine. Mol Cell Biol 12:68-81 (1992) PMID:1729616
Dubois E et al. Characterization of two genes, ARGRI and ARGRIII required for specific regulation of arginine metabolism in yeast. Mol Gen Genet 207:142-8 (1987) PMID:3298999
